fal (ZFIN:ZDB-GENE-070117-2053)
Organism: Danio rerio
Type: Gene Ontology causal activity model

Annotated activities:
- ZDB-GENE-070117-2053 acts causally upstream of or within central canal development [mutant phenotype: PMID 9007234]
- ZDB-GENE-070117-2053 acts causally upstream of or within notochord morphogenesis [mutant phenotype: PMID 9007234]